Ortholog: glutaminase
KEGG ortholog K01425
Symbol: glsA, GLS
EC: 3.5.1.2

Reactions catalysed:
  L-Glutamine + H2O <=> L-Glutamate + Ammonia (R00256)
  D-Glutamine + H2O <=> D-Glutamate + Ammonia (R01579)

Pathways:
  Arginine biosynthesis (map00220)
  Alanine, aspartate and glutamate metabolism (map00250)
  D-Amino acid metabolism (map00470)
  Metabolic pathways (map01100)
  Biosynthesis of secondary metabolites (map01110)
  Two-component system (map02020)
  Glutamatergic synapse (map04724)
  GABAergic synapse (map04727)
  Proximal tubule bicarbonate reclamation (map04964)
  MicroRNAs in cancer (map05206)
  Central carbon metabolism in cancer (map05230)

Diseases:
  Early infantile epileptic encephalopathy (H00606)
  Global developmental delay, progressive ataxia, and elevated glutamine (H02846)
  CASGID syndrome (H02847)

Functional classification:
  Enzymes > 3. Hydrolases > 3.5  Acting on carbon-nitrogen bonds, other than peptide bonds > 3.5.1  In linear amides > 3.5.1.2  glutaminase

Genes in model organisms:
  Homo sapiens (human): GLS2, GLS
  Mus musculus (house mouse): Gls, Gls2
  Drosophila melanogaster (fruit fly): GLS
  Caenorhabditis elegans (nematode): glna-1, glna-2, glna-3
  Escherichia coli K-12 MG1655: glsA, glsB
  Bacillus subtilis subsp. subtilis 168: ybgJ, ylaM
  Rattus norvegicus (rat): Gls2, Gls
  Danio rerio (zebrafish): gls2a, gls2b, glsa, glsb, glsl
  Pseudomonas aeruginosa PAO1: PA1638
  Synechocystis sp. PCC 6803: slr2079

Cross-references:
  COG: COG2066
  GO: 0004359

References:
  Marquez J et al. Glutaminase: a multifaceted protein not only involved in generating glutamate. Neurochem Int 48:465-71 (2006) doi:10.1016/j.neuint.2005.10.015
  Tapiero H et al. II. Glutamine and glutamate. Biomed Pharmacother 56:446-57 (2002) doi:10.1016/S0753-3322(02)00285-8
  Satomura T et al. Enhancement of glutamine utilization in Bacillus subtilis through the GlnK-GlnL two-component regulatory system. J Bacteriol 187:4813-21 (2005) doi:10.1128/JB.187.14.4813-4821.2005
